Ligand: ROR2
Organism: Homo sapiens
Protein name: Tyrosine-protein kinase transmembrane receptor ROR2

Receptors in cell-cell communication lists:
CD320 (CD320 antigen): listed by Cellinker (via LIANA)
FZD1 (Frizzled-1): listed by OmniPath ligrecextra; stimulation
FZD10 (Frizzled-10): listed by OmniPath ligrecextra; stimulation
FZD2 (Frizzled-2): listed by OmniPath ligrecextra; stimulation; PMID 12839624
FZD3 (Frizzled-3): listed by OmniPath ligrecextra; stimulation
FZD4 (Frizzled-4): listed by OmniPath ligrecextra; stimulation
FZD5 (Frizzled-5): listed by OmniPath ligrecextra; stimulation; PMID 12839624
FZD6 (Frizzled-6): listed by OmniPath ligrecextra; stimulation
FZD7 (Frizzled-7): listed by OmniPath ligrecextra; stimulation
FZD8 (Frizzled-8): listed by OmniPath ligrecextra; stimulation
FZD9 (Frizzled-9): listed by OmniPath ligrecextra; stimulation